Reaction: S-adenosyl-L-homocysteine (MNXM1102167) + m7G(5')pppm6Am (mRNA containing an N6,2'-O-dimethyladenosine cap) (MNXM739981) = S-adenosyl-L-methionine (MNXM1363767) + m7G(5')pppAm (MNXM739978)
Not balanced or not checked.

The same reaction in each source database:
- ModelSEED: S-Adenosyl-L-methionine + m7G(5')pppAm = S-Adenosyl-homocysteine + H+ + m7G(5')pppm6Am (mRNA containing an N6,2'-O-dimethyladenosine cap)

Names: S-Adenosyl-L-methionine:mRNA (2'-O-methyladenosine-N6-)-methyltransferase; (2'-O-methyladenosine-N6-)-methyltransferase; R03788; S-Adenosyl-L-methionine:mRNA; mRNA (2'-O-methyladenosine-N(6)-)-methyltransferase
EC numbers: 2.1.1.62 (mRNA (2'-O-methyladenosine-N(6)-)-methyltransferase)
Source identifiers: ModelSEED rxn06484
MetaNetX MNXR151085
